Subunit: ENY2
Organism: Homo sapiens

Complexes listed under this subunit:
1. MCM3AP x2, ENY2 x4 [PDB; PDB:4dhx]
2. Sac3-Thp: CETN3, MCM3AP, CETN2, PCID2, DRC8, ENY2 [Compleat; PMID 15311284, 12411502]